menaquinone-8 + H2 + 2 H(+)(in) = menaquinol-8 + 2 H(+)(out)
Rhea reaction RHEA:29051

Left side:
- menaquinone-8: CHEBI:44027; formula C51H72O2, charge 0; SMILES CC(C)=CCC/C(C)=C/CC/C(C)=C/CC/C(C)=C/CC/C(C)=C/CC/C(C)=C/CC/C(C)=C/CC/C(C)=C/CC1=C(C)C(=O)c2ccccc2C1=O
- H2 [dihydrogen]: CHEBI:18276; formula H2, charge 0; SMILES [H][H]
- 2 x H(+) [hydron] (inside): CHEBI:15378; formula H, charge 1; SMILES [H+]
Right side:
- menaquinol-8: CHEBI:61684; formula C51H74O2, charge 0; SMILES CC(C)=CCC/C(C)=C/CC/C(C)=C/CC/C(C)=C/CC/C(C)=C/CC/C(C)=C/CC/C(C)=C/CC/C(C)=C/Cc1c(C)c(O)c2ccccc2c1O
- 2 x H(+) [hydron] (outside): CHEBI:15378; formula H, charge 1; SMILES [H+]
Reaction SMILES (left to right): CC(C)=CCC/C(C)=C/CC/C(C)=C/CC/C(C)=C/CC/C(C)=C/CC/C(C)=C/CC/C(C)=C/CC/C(C)=C/C/C1=C(\C)C(=O)C2=CC=CC=C2C1=O.[H][H].[H+].[H+]>>CC(C)=CCC/C(C)=C/CC/C(C)=C/CC/C(C)=C/CC/C(C)=C/CC/C(C)=C/CC/C(C)=C/CC/C(C)=C/CC1=C(O)C2=CC=CC=C2C(O)=C1C.[H+].[H+]
Status: approved, transport across a membrane, chemically balanced.
